MNXR169082: reaction in the MetaNetX namespace

Reaction: iso-precytochalasin + H(+) + O2 + NADPH = cytochalasin Z16 + NADP(+) + H2O
Mass and charge balanced.
Compounds:
- iso-precytochalasin (MNXM162678; chebi:87838), C28H33NO4, charge 0, SMILES CC1=C[C@@H]2/C=C/C[C@H](C)C(=O)/C(C)=C/CC(=O)O[C@]23C(=O)N[C@@H](CC2=CC=CC=C2)[C@@H]3[C@@H]1C
- H(+) (MNXM1; mnx:PROTON), H, charge 1, SMILES [H+]
- O2 (MNXM735438; chebi:15379), O2, charge 0, SMILES O=O
- NADPH (MNXM738702; chebi:57783), C21H26N7O17P3, charge -4, SMILES NC(=O)C1=CN([C@@H]2O[C@H](COP(=O)([O-])OP(=O)([O-])OC[C@H]3O[C@@H](N4C=NC5=C4N=CN=C5N)[C@H](OP(=O)([O-])[O-])[C@@H]3O)[C@@H](O)[C@H]2O)C=CC1
- cytochalasin Z16 (MNXM163346; chebi:87839), C28H33NO5, charge 0, SMILES CC1=C[C@@H]2/C=C/C[C@H](C)C(=O)[C@@H](C)/C=C/OC(=O)O[C@]23C(=O)N[C@@H](CC2=CC=CC=C2)[C@@H]3[C@@H]1C
- NADP(+) (MNXM5; chebi:58349), C21H25N7O17P3, charge -3, SMILES NC(=O)C1=CC=C[N+]([C@@H]2O[C@H](COP(=O)([O-])OP(=O)([O-])OC[C@H]3O[C@@H](N4C=NC5=C4N=CN=C5N)[C@H](OP(=O)([O-])[O-])[C@@H]3O)[C@@H](O)[C@H]2O)=C1
- H2O (WATER; mnx:WATER), H2O, charge 0, SMILES [H]O[H]

The same reaction in each source database:
- Rhea 47704: iso-precytochalasin + NADPH + O2 + H(+) = cytochalasin Z16 + NADP(+) + H2O
